L-threonine biosynthesis in Escherichia coli O157:H7

Class: Amino-acid biosynthesis

Sub-pathway: L-threonine from L-aspartate
Step 2 of 5: Aspartate-semialdehyde dehydrogenase, gene asd (Z4797), UniProt P0A9R0, EC 1.2.1.11
  L-aspartate 4-semialdehyde + phosphate + NADP(+) = 4-phospho-L-aspartate + NADPH + H(+) [RHEA:24284]
  Evidence for the pathway: by sequence model
Step 4 of 5: Homoserine kinase, gene thrB (Z0003), UniProt Q8XA82, EC 2.7.1.39
  L-homoserine + ATP = O-phospho-L-homoserine + ADP + H(+) [RHEA:13985]
  Location: Cytoplasm
  Function: Catalyzes the ATP-dependent phosphorylation of L-homoserine to L-homoserine phosphate.
  Evidence for the pathway: by sequence model
